RHEA:58456: mannosylglycerate hydrolase

Enzyme classification: EC 3.2.1.170, mannosylglycerate hydrolase
Equation: (2R)-2-O-(alpha-D-mannosyl)-glycerate + H2O = (R)-glycerate + D-mannose
Left side:
- (2R)-2-O-(alpha-D-mannosyl)-glycerate [2-(α-D-mannosyl)-D-glycerate]: CHEBI:57541; formula C9H15O9, charge -1; SMILES O=C([O-])[C@@H](CO)O[C@H]1O[C@H](CO)[C@@H](O)[C@H](O)[C@@H]1O
- H2O [water]: CHEBI:15377; formula H2O, charge 0; SMILES O
Right side:
- (R)-glycerate [D-glycerate]: CHEBI:16659; formula C3H5O4, charge -1; SMILES O=C([O-])[C@H](O)CO
- D-mannose [D-mannopyranose]: CHEBI:4208; formula C6H12O6, charge 0; SMILES OC[C@H]1OC(O)[C@@H](O)[C@@H](O)[C@@H]1O
Reaction SMILES (left to right): O=C([O-])[C@@H](CO)O[C@H]1O[C@H](CO)[C@@H](O)[C@H](O)[C@@H]1O.[H]O[H]>>O=C([O-])[C@H](O)CO.OC[C@H]1OC(O)[C@@H](O)[C@@H](O)[C@@H]1O
Status: approved, chemically balanced.
Gene Ontology function: GO:0102546 mannosylglycerate hydrolase activity
Cross-references: MetaCyc RXN-14900; KEGG R12095

Enzymes curated in Swiss-Prot (4 proteins, 3 organisms):
- Rubrobacter radiotolerans (Arthrobacter radiotolerans): mgh, Mannosylglycerate hydrolase (J9PY59; physiological direction left-to-right; experimental; PMID:23273275)
- Selaginella moellendorffii (Gemmiferous spikemoss) (Kungiselaginella moellendorffii): MGH, Mannosylglycerate hydrolase MGH1 (D8QTR2; physiological direction left-to-right; experimental; PMID:23179444); SELMODRAFT_447962, Mannosylglycerate hydrolase MGH2 (D8T3S4; physiological direction left-to-right; by similarity)
- Thermus thermophilus (strain ATCC BAA-163 / DSM 7039 / HB27): mgh, Mannosylglycerate hydrolase (Q72K04; physiological direction left-to-right; experimental; PMID:23273275)

Literature: PMID:23179444, PMID:23273275
